# Snf1p/Snf4p/Sip2p complex
Organism: Saccharomyces cerevisiae S288C
Source: CYC2008 curated catalogue

Subunits:
1. SIP2
2. SNF1
3. SNF4

Method: Affinity Capture-Western
References: PMID 12393914